Organism: Homo sapiens

Regulation collected from pathway and interaction resources:
MYC (Myc proto-oncogene protein) inhibits [this gene product] [SPIKE; PMID 17093053]
AR (Androgen receptor) regulates transcription of [this gene product] [HTRIdb; PMID 20610535]
FOXP3 (Forkhead box protein P3) regulates transcription of [this gene product] [HTRIdb; PMID 20554955]
Binding partners, no direction known: DNM1 [HPRD, SPIKE; PMID 15252009, 17145710]; DNM2 [HINT, SPIKE; PMID 15252009, 16418535, 17145710]; FASLG [HINT, HPRD, InnateDB; PMID 12023017, 16318909, 24291222]; [this gene product] [HINT, HPRD, IntAct, Lit-BM-17; PMID 15252009, 17512409, 12023017]; GABARAP [SPIKE; PMID 20562859]; RND2 [HINT, HPRD; PMID 12244061, 14732713]; SNX2 [HINT, HPRD, IntAct, Lit-BM-17, SPIKE; PMID 11438682, 14596906, 17145710]; TNKS [ELM, HPRD, IntAct, Lit-BM-17, SPIKE; PMID 14596906, 22153077, 17145710]; TNKS2 [ELM, LMPID; PMID 14596906, 22153077]

Intercellular roles and location: intracellular, intracellular intercellular related, plasma membrane

Target: FNBP1
Identifier: Q96RU3
Protein name: Formin-binding protein 1